Organism: Prochlorococcus marinus subsp. pastoris (strain CCMP1986 / NIES-2087 / MED4)

Sub-pathway: L-leucine from 3-methyl-2-oxobutanoate
Step 1 of 4: 2-isopropylmalate synthase, gene leuA (PMM1066), UniProt Q7V121, EC 2.3.3.13
  3-methyl-2-oxobutanoate + acetyl-CoA + H2O = (2S)-2-isopropylmalate + CoA + H(+) [RHEA:21524]
  Cofactors: Mn(2+)
  Location: Cytoplasm
  Evidence for the pathway: by sequence model
Step 2 of 4: 3-isopropylmalate dehydratase large subunit, gene leuC (PMM0256), UniProt Q7V336, EC 4.2.1.33
  (2R,3S)-3-isopropylmalate = (2S)-2-isopropylmalate [RHEA:32287]
  Cofactors: [4Fe-4S] cluster
  Evidence for the pathway: by sequence model
Step 3 of 4: 3-isopropylmalate dehydrogenase, gene leuB (PMM0786), UniProt Q7V1R9, EC 1.1.1.85
  (2R,3S)-3-isopropylmalate + NAD(+) = 4-methyl-2-oxopentanoate + CO2 + NADH [RHEA:32271]
  Cofactors: Mg(2+), Mn(2+)
  Location: Cytoplasm
  Evidence for the pathway: by sequence model

Pathway: L-leucine biosynthesis (amino-acid biosynthesis) in Prochlorococcus marinus subsp. pastoris (strain CCMP1986 / NIES-2087 / MED4).
